MNXR177605: RXN-9918.c

Reaction: (R)-carnitine + Fatty-Acyl-CoA = CoA + O-Acyl-L-Carnitines
Not balanced or not checked.
Compounds:
- (R)-carnitine (MNXM1105737; chebi:16347), C7H15NO3, charge 0, SMILES C[N+](C)(C)C[C@H](O)CC(=O)[O-]
- Fatty-Acyl-CoA (MNXM729262; seedM:cpd27059), C22H31N7O17P3S*, charge -4, SMILES [*]C(=O)SCCNC(=O)CCNC(=O)[C@H](O)C(C)(C)COP(=O)([O-])OP(=O)([O-])OC[C@H]1O[C@@H](N2C=NC3=C(N)N=CN=C32)[C@H](O)[C@@H]1OP(=O)([O-])[O-]
- CoA (MNXM727276; chebi:57287), C21H32N7O16P3S, charge -4, SMILES CC(C)(COP(=O)([O-])OP(=O)([O-])OC[C@H]1O[C@@H](N2C=NC3=C2N=CN=C3N)[C@H](O)[C@@H]1OP(=O)([O-])[O-])[C@@H](O)C(=O)NCCC(=O)NCCS
- O-Acyl-L-Carnitines (MNXM727537; seedM:cpd27690), C8H14NO4*, charge 0, SMILES [*]C(=O)O[C@H](CC(=O)[O-])C[N+](C)(C)C
EC numbers: 2.3.1.21 (carnitine O-palmitoyltransferase)

The same reaction in each source database:
- ModelSEED rxn25935 (RXN-9918.c): Carnitine + Fatty-Acyl-CoA = CoA + O-Acyl-L-Carnitines
- ModelSEED rxn25936 (RXN-9918.m): Carnitine + Fatty-Acyl-CoA = CoA + O-Acyl-L-Carnitines
